Signaling by ACTH mediated by MC4R receptor via G-alpha-s (activatory)_Food intake (Human)
Organism: Homo sapiens
Type: Gene Ontology causal activity model
Gene products: ADCY3, GNAS, MC4R, POMC

Steps, upstream to downstream:
1. receptor ligand activity, enabled by POMC [direct assay: PMID 8392067]
   input: MC4R [PMID 8392067]
   occurs in: extracellular region [PMID 8392067]
   part of: adenylate cyclase-activating G protein-coupled receptor signaling pathway (part of negative regulation of appetite) [PMID 8392067]
   directly positively regulates (+) step 2 (MC4R corticotropin receptor activity) [direct assay: PMID 8463333]
2. corticotropin receptor activity, enabled by MC4R [direct assay: PMID 33858992]
   input: GNAS [PMID 33858992]
   occurs in: non-motile cilium membrane [PMID 29311635]
   part of: adenylate cyclase-activating G protein-coupled receptor signaling pathway (part of negative regulation of appetite) [PMID 33858992]
   directly positively regulates (+) step 3 (GNAS G protein activity) [direct assay: PMID 8463333]
3. G protein activity, enabled by GNAS [direct assay: PMID 17110384]
   occurs in: cytoplasmic side of plasma membrane [PMID 12135370]
   part of: adenylate cyclase-activating G protein-coupled receptor signaling pathway [PMID 17110384]
   directly positively regulates (+) step 4 (ADCY3 adenylate cyclase activity) [direct assay: PMID 17110384]
4. adenylate cyclase activity, enabled by ADCY3 [sequence similarity: GO_REF:0000024]
   occurs in: non-motile cilium membrane [PMID 29311635]
   output: 3',5'-cyclic AMP [PMID 17916776, PMID 23842570]
   part of: adenylate cyclase-activating G protein-coupled receptor signaling pathway [GO_REF:0000024]